Alkyl-Hydro-Peroxides (cpd22337) in ModelSEED biochemistry

formula HO2R, charge 0; SMILES *OO

Synonyms: an alkylhydroperoxide; an organic hydroperoxide

MetaCyc Alkyl-Hydro-Peroxides

Formed in:
- H2O + NAD + Alcohols <=> NADH + H+ + Alkyl-Hydro-Peroxides (rxn20719, EC 1.8.1.-)
Consumed in:
- Alkyl-Hydro-Peroxides + 2 PROT-CYS <=> H2O + Alcohols + Protein-Disulfides (rxn17048, EC 1.11.1.15)
- H+ + Alkyl-Hydro-Peroxides + RH <=> 2 Alcohols (rxn22167, EC 1.11.2.3)
- Alkyl-Hydro-Peroxides + Red-Thioredoxin <=> H2O + Alcohols + Ox-Thioredoxin (rxn26351, EC 1.11.1.15)
- H+ + RH + Alkyl-Hydro-Peroxides <=> 2 Alcohols (rxn45474)
- Alkyl-Hydro-Peroxides + a [2-Cys peroxiredoxin] with reduced L-cysteine residues <=> Alcohols + a [2-Cys peroxiredoxin] with hydroxylated L-cysteine (rxn57067)
- 2 GSH + Alkyl-Hydro-Peroxides <=> H2O + Alcohols (rxn58476)
- Alkyl-Hydro-Peroxides + Dihydro-Lipoyl-Proteins <=> H2O + Alcohols + Lipoyl-Protein-N6-lipoyllysine (rxn58505)
- Alkyl-Hydro-Peroxides + Red-Glutaredoxins <=> H2O + Alcohols + Ox-Glutaredoxins (rxn58883)
- Alkyl-Hydro-Peroxides + L-Cysteine-Desulfurases <=> Alcohols + peroxiredoxin-(S-hydroxycysteine) (rxn59019)
- Alkyl-Hydro-Peroxides + DsrC-L-Cysteine <=> H2O + H+ + Alcohols + DsrC-disulfide-form (rxn60569)